SARM1 (Homo sapiens): relations recorded in PhosphoSitePlus

SARM1 has its phosphorylation controlled by MAPK8 [PMID 22617229, 23312004, 24117733, 27251275, 30333228, 37725528].